# [33P]relaxin (human)
Type: peptide

Targets:
RXFP1 [RXFP1] (agonist, full agonist; pKd 9.3-9.7; human; PMID 12506116, 15649866)
RXFP2 [RXFP2] (agonist, full agonist; pKd 9.0-9.2; human; PMID 12506116, 15649866)